MNXR94809: 2 Methylbutanal transport extracellular

Reaction: 2-methylbutanal [side 1] = 2-methylbutanal [side 2]
Mass and charge balanced. Transport between compartments.
Compounds:
- 2-methylbutanal (MNXM2604; chebi:16182), C5H10O, charge 0, SMILES CCC(C)C=O

The same reaction in each source database:
- BiGG 2MBALDt (2 Methylbutanal transport extracellular): 2 methylbutyraldehyde C5H10O [extracellular] = 2 methylbutyraldehyde C5H10O [cytosol]
- BiGG 2MBALDtm (2 Methylbutanal transport mitochondrial): 2 methylbutyraldehyde C5H10O [mitochondrion] = 2 methylbutyraldehyde C5H10O [cytosol]
- BiGG EX_2mbald_e (2 methylbutyraldehyde exchange): 2 methylbutyraldehyde C5H10O [model boundary] = 2 methylbutyraldehyde C5H10O [extracellular]
- ModelSEED rxn13189 (2-Methylbutanal transport (extracellular); 2-Methylbutanal transport; 2MBALDt): 2-Methylbutanal [inside] = 2-Methylbutanal [outside]
- ModelSEED rxn13190 (2-Methylbutanal transport (mitochondrial); 2-Methylbutanal transport; 2MBALDtm): 2-Methylbutanal [inside] = 2-Methylbutanal [outside]
